Reaction: tricetin + 2 NADP(+) + 2 H2O = 2 H(+) + 2 O2 + 2 NADPH + apigenin
Mass and charge balanced.

The same reaction in each source database:
- ModelSEED: 2 NADPH + 2 O2 + 2 H+ + Apigenin = 2 H2O + 2 NADP + Tricetin

Names: flavanone,NADPH:oxygen oxidoreductase; R06559
EC numbers: 1.14.13.88 (Transferred entry: 1.14.14.81)
Source identifiers: ModelSEED rxn07116
MetaNetX MNXR151572
